Novel roles of Src in cancer cell epithelial-to-mesenchymal transition, vascular permeability, microinvasion and metastasis
Novel roles of Src in cancer cell epithelial-to-mesenchymal transition, vascular permeability, microinvasion and metastasis. Ami Patel, et al. Life Sci. ;157:52-61. PMC4956571, F3

VEGF-A binding to VEGFR2 activates intrinsic tyrosine kinase activity of the receptors resulting in their transphosphorylation, recruitment of Src and subsequent phosphorylation of VE-cadherin by Src in the junctional complex. This results in the dissociation of junctional complex proteins such as VE-cadherin and β-catenin, thus disrupting endothelial barrier, and releasing β-arrestin from VE-cadherin causing internalization of VE-cadherins into vesicles through endocytosis, thus rendering the barrier permeable to intravasation of inflammatory cells. Phosphorylation of MLCK by Src results in cytoskeletal rearrangements and cellular contractions leading to dissociation of AJs, thus contributing to leaky endothelial barrier. SFK-mediated activation of PI3K/Akt signaling pathway regulates phosphorylation of FoxO1 and its cytosolic accumulation thereby preventing claudin-5 expression and permeability control in addition to promoting growth, survival and transcriptional regulation of tumor cells through phosphorylation of BAD, mTOR, S6K and GSK3. (VEGF, Vascular endothelial growth factor; MLCK, Myosin light chain kinase; AJ, Adherens junction; BAD, Bcl-2 associated death promoter; mTOR, Mammalian target of rapamycin; S6K, Ribosomal S6 kinase; GSK-3, Glycogen synthase kinase-3)

Possible Mus musculus genes, matched automatically to the figure's text: Sh2, Src, Crk, Jun
